CMP-N-acetylneuraminate:lactosylceramide alpha-2,6-N-acetylneuraminyltransferase
KEGG reaction R03489

## Equation
CMP-N-acetylneuraminate + Lactosylceramide <=> CMP + alpha-N-Acetylneuraminyl-2,6-beta-galactosyl-1,4-beta-D-glucosylceramide

## Compounds
CMP (C00055, C9H14N3O8P)
CMP-N-acetylneuraminate (C00128, C20H31N4O16P)
Lactosylceramide (C01290, C31H56NO13R)
alpha-N-Acetylneuraminyl-2,6-beta-galactosyl-1,4-beta-D-glucosylceramide (C04740, C42H73N2O21R)

## Substrate-product pairs
CMP / CMP-N-acetylneuraminate (RC00009)
Lactosylceramide / alpha-N-Acetylneuraminyl-2,6-beta-galactosyl-1,4-beta-D-glucosylceramide (RC00247)

## Enzymes
2.4.99.2 Transferred to (EC 2.4.3.1)

## Comment
Same as: R06121

## Cross-references
RHEA: 21555
